Compound: Bilirubin-glucuronoside
KEGG compound C03374
Also called: Bilirubin monoglucuronide

## Properties
- Formula: C39H44N4O12
- Exact mass: 760.2956
- Mol weight: 760.78

## Reactions
- 2 Bilirubin-glucuronoside <=> Bilirubin + Bilirubin beta-diglucuronide (R00062)

## Cross-references
- CAS: 27071-67-6
- PubChem: 6209
- NIKKAJI: J884.198E
